MNXR169569: reaction in the MetaNetX namespace

Reaction: AH2 (MNXM1105763) + (9Z,12Z)-octadecadienoate (MNXM1108069) + O2 (MNXM735438) = A (MNXM35) + 13-hydroxy-(9Z,11E)-octadecadienoate (MNXM730619) + H2O (WATER)
Not balanced or not checked.
Compounds:
- AH2 (MNXM1105763; chebi:17499), H4*, charge 0, SMILES [H][*]([H])([H])[H]
- (9Z,12Z)-octadecadienoate (MNXM1108069; chebi:30245), C18H31O2, charge -1, SMILES CCCCC/C=C\C/C=C\CCCCCCCC(=O)[O-]
- O2 (MNXM735438; chebi:15379), O2, charge 0, SMILES O=O
- A (MNXM35; chebi:13193), H4*, charge 0, SMILES [H][*]([H])([H])[H]
- 13-hydroxy-(9Z,11E)-octadecadienoate (MNXM730619; chebi:133819), C18H31O3, charge -1, SMILES CCCCCC(O)/C=C/C=C\CCCCCCCC(=O)[O-]
- H2O (WATER; mnx:WATER), H2O, charge 0, SMILES [H]O[H]

The same reaction in each source database:
- Rhea 50860: (9Z,12Z)-octadecadienoate + AH2 + O2 = 13-hydroxy-(9Z,11E)-octadecadienoate + A + H2O
